TRM10 (SGD:S000005453)
Organism: Saccharomyces cerevisiae S288C
Type: Gene Ontology causal activity model

Annotated activities:
- TRM10 acts in tRNA methylation [PMID 12702816]
- TRM10 has tRNA (guanine) methyltransferase activity [PMID 12702816]
Other statements:
- TRM10 (located in cytoplasm) [PMID 14562095]
- TRM10 (located in nucleus) [PMID 14562095]